Reaction: H2O + D-myo-Inositol 1,2-cyclic phosphate <-> 1D-myo-Inositol 1-phosphate (SABIO-RK)
KEGG Reaction: R03333
MetaNetX Reaction: MNXR108101
MetaCyc Reaction: 3.1.4.36-RXN

Bacillus thuringiensis: glycerophosphoinositol inositolphosphodiesterase (EC 3.1.4.43), P08954. Source: Phosphatidylinositol-specific phospholipase C cyclic phosphodiesterase activity depends on solvent polarity (PMID 9214296).
  H2O + D-myo-Inositol 1,2-cyclic phosphate => 1D-myo-Inositol 1-phosphate; recombinant; pH 7.5, 30 °C; Vmax/Km(D-myo-Inositol 1,2-cyclic phosphate) 0.003667 l g^-1 s^-1, Vmax 0.0003333 mol s^-1 g^-1, Km(D-myo-Inositol 1,2-cyclic phosphate) 0.09 M
  D-myo-Inositol 1,2-cyclic phosphate + H2O => 1D-myo-Inositol 1-phosphate; recombinant; pH 7.5, 30 °C; Km(D-myo-Inositol 1,2-cyclic phosphate) 0.029 M, Vmax 0.002267 mol s^-1 g^-1, Vmax/Km(D-myo-Inositol 1,2-cyclic phosphate) 0.07817 l g^-1 s^-1
  H2O + D-myo-Inositol 1,2-cyclic phosphate => 1D-myo-Inositol 1-phosphate; recombinant; pH 7.5, 30 °C; Km(D-myo-Inositol 1,2-cyclic phosphate) 0.03 M, Vmax 0.00305 mol s^-1 g^-1, Vmax/Km(D-myo-Inositol 1,2-cyclic phosphate) 0.1017 l g^-1 s^-1, concentration(D-myo-Inositol 1,2-cyclic phosphate) 0 to 0.05 M
  H2O + D-myo-Inositol 1,2-cyclic phosphate => 1D-myo-Inositol 1-phosphate; recombinant; pH 7.5, 30 °C; concentration(D-myo-Inositol 1,2-cyclic phosphate) 0 to 0.05 M, Vmax/Km(D-myo-Inositol 1,2-cyclic phosphate) 0.1567 l g^-1 s^-1, Km(D-myo-Inositol 1,2-cyclic phosphate) 0.0109 M, Vmax 0.0017 mol s^-1 g^-1
  D-myo-Inositol 1,2-cyclic phosphate + H2O => 1D-myo-Inositol 1-phosphate; recombinant; pH 7.5, 30 °C; concentration(D-myo-Inositol 1,2-cyclic phosphate) 0 to 0.03 M, Vmax 0.001272 mol s^-1 g^-1, Vmax/Km(D-myo-Inositol 1,2-cyclic phosphate) 0.3 l g^-1 s^-1, Km(D-myo-Inositol 1,2-cyclic phosphate) 0.00425 M
  H2O + D-myo-Inositol 1,2-cyclic phosphate => 1D-myo-Inositol 1-phosphate; inhibited by myo-Inositol 1,2-cyclic 2-methylenephosphonate; rate law Competitive inhibition; recombinant; pH 7.5, 30 °C; Ki(myo-Inositol 1,2-cyclic 2-methylenephosphonate) 0.002 M
Bacillus thuringiensis: phosphatidylinositol diacylglycerol-lyase (EC 4.6.1.13), P08954. Source: Activation of phosphatidylinositol-specific phospholipase C toward inositol 1,2-(cyclic)-phosphate (PMID 9003187).
  D-myo-Inositol 1,2-cyclic phosphate + H2O => 1D-myo-Inositol 1-phosphate; rate law Hill Cooperativity; recombinant; pH 7.5, 22 °C; Hill coefficient(D-myo-Inositol 1,2-cyclic phosphate) 1.8 ± 0.3, Vmax 0.0003333 mol s^-1 g^-1, concentration(D-myo-Inositol 1,2-cyclic phosphate) 0 to 0.25 M, S_half(D-myo-Inositol 1,2-cyclic phosphate) 0.09 M, Vmax/Km(D-myo-Inositol 1,2-cyclic phosphate) 3.667 l g^-1 s^-1
  D-myo-Inositol 1,2-cyclic phosphate + H2O => 1D-myo-Inositol 1-phosphate; rate law Hill Cooperativity; recombinant; pH 7.5, 22 °C; S_half(D-myo-Inositol 1,2-cyclic phosphate) 0.076 M, Vmax 0.00075 mol s^-1 g^-1, Vmax/Km(D-myo-Inositol 1,2-cyclic phosphate) 9.833 l g^-1 s^-1, concentration(D-myo-Inositol 1,2-cyclic phosphate) 0 to 0.25 M, Hill coefficient(D-myo-Inositol 1,2-cyclic phosphate) 1.7 ± 0.2
  H2O + D-myo-Inositol 1,2-cyclic phosphate => 1D-myo-Inositol 1-phosphate; rate law Hill Cooperativity; recombinant; pH 7.5, 22 °C; Vmax 0.002267 mol s^-1 g^-1, concentration(D-myo-Inositol 1,2-cyclic phosphate) 0 to 0.25 M, S_half(D-myo-Inositol 1,2-cyclic phosphate) 0.029 M, Vmax/Km(D-myo-Inositol 1,2-cyclic phosphate) 78.17 l g^-1 s^-1, Hill coefficient(D-myo-Inositol 1,2-cyclic phosphate) 1.3 ± 0.1